Vitamin B6 Metabolism
Source: PathBank, through Pathway Commons. Organism: Homo sapiens.
Genes (5): ALPL, AOX1, PDXK, PDXP, PNPO
Small molecules (13): 2-Methyl-3-hydroxy-5-formylpyridine-4-carboxylate; 4-pyridoxic acid; 5-hydroxy-6-methylpyridine-3,4-dicarboxylic acid; ammonia; glycolaldehyde; hydrogen peroxide; phosphoric acid; pyridoxal; pyridoxal 5'-phosphate; pyridoxamine; pyridoxamine 5'-phosphate; pyridoxine; pyridoxine 5'-phosphate
The pairs below are inferred automatically from reactions and complexes. Any citations are for those, not for the pair itself.

Relations between its molecules:
ALPL catalyses a step that precedes the step catalysed by PNPO.
AOX1 catalyses a step that precedes the step catalysed by PNPO [PMID 6380540, 11306106, 15182361].
PDXK catalyses a step that precedes the step catalysed by PNPO [PMID 6380540, 10987144, 12824491, 15182361, 15249053].
PDXP catalyses a step that precedes the step catalysed by AOX1 [PMID 6380540, 14522954]; PNPO.
PNPO catalyses a step that precedes the step catalysed by ALPL [PMID 2198022, 3042787, 4052378, 4084320, 6952783, 10214945]; AOX1, PDXK; PDXP [PMID 6380540, 8132548, 12824491, 14522954, 15182361].
hydrogen peroxide is consumed under control of PNPO [PMID 6380540, 15182361].
pyridoxamine is consumed under control of PDXK [PMID 10987144, 15249053]; PNPO.
pyridoxal is consumed under control of ALPL, PNPO; AOX1 [PMID 6380540, 22279051]; PDXK [PMID 10987144, 15249053].
pyridoxamine 5'-phosphate is consumed under control of ALPL, PDXP; PNPO [PMID 15182361].
pyridoxal 5'-phosphate is consumed under control of PDXP, PNPO.
phosphoric acid is consumed under control of ALPL, PDXK.
pyridoxine 5'-phosphate is consumed under control of PDXK, PDXP.
2-Methyl-3-hydroxy-5-formylpyridine-4-carboxylate is used to produce 5-hydroxy-6-methylpyridine-3,4-dicarboxylic acid.
hydrogen peroxide is used to produce pyridoxine [PMID 6088736, 9601034]; pyridoxine 5'-phosphate.
pyridoxamine is used to produce ammonia, hydrogen peroxide, pyridoxal; pyridoxamine 5'-phosphate [PMID 10987144, 15249053].
Each of glycolaldehyde, pyridoxine 5'-phosphate is used to produce pyridoxine.
pyridoxal is used to produce hydrogen peroxide [PMID 6380540, 22279051]; pyridoxine [PMID 6088736, 9601034]; 4-pyridoxic acid [PMID 22279051]; pyridoxal 5'-phosphate.
4-pyridoxic acid is used to produce 2-Methyl-3-hydroxy-5-formylpyridine-4-carboxylate.
pyridoxamine 5'-phosphate is used to produce ammonia, pyridoxal 5'-phosphate, pyridoxamine; hydrogen peroxide [PMID 15182361].
pyridoxal 5'-phosphate is used to produce pyridoxal, pyridoxine 5'-phosphate.
phosphoric acid is used to produce pyridoxal 5'-phosphate, pyridoxamine 5'-phosphate.
ALPL controls production of pyridoxal 5'-phosphate, pyridoxamine.
AOX1 controls production of hydrogen peroxide [PMID 43154, 6380540, 11050152, 11306106, 14709625, 22279051]; 4-pyridoxic acid [PMID 22279051].
PDXK controls production of pyridoxine; pyridoxamine 5'-phosphate [PMID 10987144, 15249053]; pyridoxal 5'-phosphate [PMID 18346762].
PDXP controls production of pyridoxamine; pyridoxine [PMID 6380540, 14522954]; pyridoxal [PMID 6380540, 8132548, 14522954].
PNPO controls production of ammonia, pyridoxal, pyridoxal 5'-phosphate, pyridoxine, pyridoxine 5'-phosphate; hydrogen peroxide [PMID 6380540, 12824491, 15182361].
hydrogen peroxide reacts with pyridoxal [PMID 6088736, 9601034]; pyridoxal 5'-phosphate.
Each of pyridoxamine, pyridoxal reacts with phosphoric acid.